Possible Homo sapiens genes, matched automatically to the figure's text: FAS, FADD, SRC, GSK3B

Caption: Programming anoikis induction. Upon cell detachment, anoikis signaling can be activated via three major pathways. (1), death receptor mediated pathway, (2), ECM-integrin cell survival pathway and (3), mitochondrial mediated pathway. (1), Activation of FAS/FADD in death receptor induces cleavage of caspase-8 and subsequently activate downstream caspase-3 to induce apoptosis. (2) ECM-epithelial cell interaction mediates integrin dependent activation of Talin1, FAK/SRC and ILK-1. Activation of ILK-1 mediates phosphorylation of GSK3β and recruitment of Snail. This signaling cascade activates PI3K/AKT cell survival signals. Loss of survival signals upon cell detachment, enhances cell susceptibility to apoptotic stimuli. (3). Cell detachment induces upregulation of pro-apoptotic protein, like Bim and down regulation of anti-apoptotic regulatory proteins such as BCL-2, which activate the cytochrome-C release from the mitochondria and subsequently trigger activation of Caspase-9 and 3 to induce apoptosis.
Paper: Targeting Anoikis Resistance in Prostate Cancer Metastasis. Shinichi Sakamoto, et al. Mol Aspects Med. ;31(2):205-214. PMC2988681, Figure 2
Pathway figure: Programming anoikis induction
